Reaction: L-histidine [side 1] + L-arginine [side 2] = L-histidine [side 2] + L-arginine [side 1]
Mass and charge balanced. Transport between compartments.

The same reaction in each source database:
- BiGG: L-Arginine [cytosol] + L-Histidine [extracellular] = L-Histidine [cytosol] + L-Arginine [extracellular]
- Rhea: L-histidine(out) + L-arginine(in) = L-histidine(in) + L-arginine(out)
- VMH: L-arginine [extracellular] + L-histidine [cytosol] => L-arginine [cytosol] + L-histidine [extracellular]

Names: Y+LAT2 Utilized transport

Source identifiers: BiGG r1668, Rhea 71063, VMH r1668
MetaNetX MNXR105610
